Organism: Mus musculus
Assembly: Heterodimer

Components:
Ncbp1 (Nuclear cap-binding protein subunit 1, UniProt Q3UYV9), 1 copy
Ncbp3 (Nuclear cap-binding protein subunit 3, UniProt Q8BZR9), 1 copy

Evidence: biological system reconstruction evidence based on orthology evidence used in manual assertion (ECO:0005544)
References: PMID 29703953, PMID 24354960

Complex: Alternative nuclear cap-binding complex
Complex Portal accession: CPX-3661
Also called: alternative cap complex; CBC

Binds co-transcriptionally to the 5-prime, m7GpppG-cap (m7G-cap) structures of RNA polymerase II transcripts (mainly pre-mRNAs and some asRNAs and lincRNAs). Required for mRNA export from the nucleus (by way of binding to TREX complex). Possibly required for RNA interference (by way of binding asRNAs and lincRNAs) and splicing (by way of binding to exon-junction complex). Also binds serrate (Srrt/Ars2, Q99MR6) which is associated with suppression of poly-A tail formation in histone 3-prime end pre-mRNA processing (by comparison with classic CBC, CPX-923). Does not appear to bind snRNAs. By way of comparison with classic CBC, alternative CBC is probably replaced by the cytoplasmic cap-binding complex eIF4F by binding to importin complex. Importin-complex-bound CBC gets reimported into the nucleus for reuse.

Properties: Ncbp3 directly binds the capped RNAs via its N-terminal RNA recognition motif (RRM). Ncbp1 cannot bind RNA directly.

Gene Ontology: RNA-mediated post-transcriptional gene silencing (GO:0035194); RNA 7-methylguanosine cap binding (GO:0000340); mRNA export from nucleus (GO:0006406); cytoplasm (GO:0005737); snRNA export from nucleus (GO:0006408); mRNA transcription from RNA polymerase II promoter (GO:0042789); mRNA binding (GO:0003729); nuclear cap binding complex (GO:0005846); nucleus (GO:0005634); snRNA binding (GO:0017069); defense response to virus (GO:0051607)